Pathway: S-adenosyl-L-methionine biosynthesis
Organism: Methanococcus maripaludis (Methanococcus deltae)

Class: Amino-acid biosynthesis

Sub-pathway: S-adenosyl-L-methionine from L-methionine
Step 1 of 1: S-adenosylmethionine synthase, gene mat, UniProt P0CW62, EC 2.5.1.6
  L-methionine + ATP + H2O = S-adenosyl-L-methionine + phosphate + diphosphate [RHEA:21080]
  Cofactors: Mg(2+)
  Function: Catalyzes the formation of S-adenosylmethionine from methionine and ATP.
  Evidence for the pathway: by sequence model
